Organism: Homo sapiens
Source: PanglaoDB, cell type

Members (29):
1. ABCC9, APOBEC2, AQP3, ARX, CARTPT, CHN2, CMTM8, EGR3, ENTPD2, ETV1, FGB, FXYD2, GPC5-AS1, ISL1, LMO3, MEIS1, NEUROD1, PAX6, PPY, PPY2P, PTGFR, PXK, SCGB2A1, SCGN, SEMA3E, SERTM1, SLITRK6, THSD7A, ZNF503

Category: Gamma (PP) cells